Complex: Heterotrimeric G protein complex (GNAS-L, GNB4, GNG10)
Species: Homo sapiens
Database: CORUM
Description: GNAS is alternatively spliced, the variant in this complex is GNAS-L.
Synonyms: GNAS-L-GNB4-GNG10 complex; G protein alpha-beta-gamma trimer
Functions: heterotrimeric G-protein complex; signal transduction; regulation of G protein-coupled receptor signaling pathway
Cell line: Sf9 cells
Purification: coimmunoprecipitation
Reference: PMID 25733868

Subunits (3):
- GNAS (GNAS complex locus): Guanine nucleotide-binding protein G(s) subunit alpha isoforms short
- GNG10 (G protein subunit gamma 10): Guanine nucleotide-binding protein G(I)/G(S)/G(O) subunit gamma-10
- GNB4 (G protein subunit beta 4): Guanine nucleotide-binding protein subunit beta-4
